Organism: Homo sapiens

Receptors in cell-cell communication lists:
- NCAM1 (Neural cell adhesion molecule 1): listed by Baccin 2019 (via LIANA), ConnectomeDB2025, HPMR (via LIANA); most lists have ligand and receptor the other way round; PMID 16226035
- ESAM (Endothelial cell-selective adhesion molecule): listed by Cellinker (via LIANA)
- F11R (Junctional adhesion molecule A): listed by Cellinker (via LIANA)
- LY6G6F (Lymphocyte antigen 6 complex locus protein G6f): listed by Cellinker (via LIANA)
- ROBO1 (Roundabout homolog 1): listed by ConnectomeDB2025; PMID 16226035
- [this ligand] (Roundabout homolog 3): listed by ConnectomeDB2025; PMID 16226035

Ligand: ROBO3
Protein name: Roundabout homolog 3